Pathway figure: Proposed mechanism by which astaxanthin inhibits ROS and apoptosis
Paper: The Role of the Reactive Oxygen Species Scavenger Agent, Astaxanthin, in the Protection of Cisplatin-Treated Patients Against Hearing Loss. Benyu Nan, et al. Drug Des Devel Ther. 2019;13:4291-4303. PMC6927222, F3

Caption: Proposed mechanism by which astaxanthin inhibits ROS and apoptosis. Astaxanthin inhibits apoptosis and scavenges ROS, and modulates various intracellular pathways, predominantly MAPK, PI3K/Akt and Nrf2/ARE. It can also activate the specificity protein 1 (Sp1)–NMDA receptor subunit 1 (NR1) signalling pathway, which leads to cell death.Abbreviations: AST, astaxanthin; Akt, v-akt murine thymoma viral oncogene homologue; ARE, anti-oxidant response element; CREB, CAMP-responsive element binding protein; ERK, extracellular signal–regulated kinases; JNK, c-Jun N-terminal kinase; Keap1, cytosolic inhibitor of Nrf2; Nrf2, nuclear factor-erythroid 2-related factor 2; NF-κβ, nuclear factor-kappa B subunit; NQO1, NADH Quinone Dehydrogenase1; PTEN, phosphatase and tensin homolog.
